MNXR191619: 1-palmitoyl-2-acyl-sn-glycero-3-phosphocholine:lipid-IVA palmitoyltransferase

Reaction: 2-Acyl-sn-glycero-3-phosphocholine + lipid IVB (E. coli) = a 1-hexadecanoyl-2-acyl-sn-glycero-3-phosphocholine + lipid IVA (E. coli)
Not balanced or not checked.
EC numbers: 2.3.1.251 (lipid IVA palmitoyltransferase)

The same reaction in each source database:
- KEGG R12187 (1-palmitoyl-2-acyl-sn-glycero-3-phosphocholine:lipid-IVA palmitoyltransferase): Palmitoylphosphatidylcholine + 2,3,2'3'-Tetrakis(3-hydroxytetradecanoyl)-D-glucosaminyl-1,6-beta-D-glucosamine 1,4'-bisphosphate <=> 2-Acyl-sn-glycero-3-phosphocholine + Lipid IVB
